# alcohol dehydrogenase (quinone), dehydrogenase subunit
KEGG ortholog K22473
Symbol: adhA
EC: 1.1.5.5

Reactions catalysed
Ethanol + Ubiquinone <=> Acetaldehyde + Ubiquinol (R09479)

Pathways
Glycolysis / Gluconeogenesis (map00010)
Pyruvate metabolism (map00620)
Metabolic pathways (map01100)
Biosynthesis of secondary metabolites (map01110)
Microbial metabolism in diverse environments (map01120)

Functional classification
Enzymes > 1. Oxidoreductases > 1.1  Acting on the CH-OH group of donors > 1.1.5  With a quinone or similar compound as acceptor > 1.1.5.5  alcohol dehydrogenase (quinone)

Cross-references
COG: COG4993 COG2010

References
Kondo K and Horinouchi S. Characterization of the genes encoding the three-component membrane-bound alcohol dehydrogenase from Gluconobacter suboxydans and their expression in Acetobacter pasteurianus. Appl Environ Microbiol 63:1131-8 (1997) PMID:9055427
Matsushita K et al. A tightly bound quinone functions in the ubiquinone reaction sites of quinoprotein alcohol dehydrogenase of an acetic acid bacterium, Gluconobacter suboxydans. Biosci Biotechnol Biochem 72:2723-31 (2008) doi:10.1271/bbb.80363
